Pathway figure: Illustration of function of PsbI during PSII assembly and repair
Paper: Role of the PsbI Protein in Photosystem II Assembly and Repair in the Cyanobacterium Synechocystis sp. PCC 6803. Marika Dobáková, et al. Plant Physiol. 2007 Dec;145(4):1681-1691. PMC2151680, F8

Caption: Illustration of function of PsbI during PSII assembly and repair. De novo assembly of PSII (large black arrows) starts with association of PsbI (I) with pD1 (step 1A) forming pD1-PsbI precomplex on one side, and association of Cyt b-559 protein subunits α and β (E and F) with the D2 protein forming Cyt b-559-D2 precomplex on the other side (step 1B). Assembly continues by formation of the RC complex from both precomplexes (step 2). Then CP47 (step 3) and CP43 (step 4) are attached and resulting PSII core monomers RCC(1) form the PSII core dimer [RCC(2), step 5]. PSII repair cycle (white arrows) starts with inactivation of the D1 protein and monomerization (step 6). Then it continues by detachment of CP43 and selective replacement of the D1 protein (step 7). The final two steps, the CP43 attachment and PSII dimerization, seem to be common with the de novo assembly pathway. PsbI is important for processes of formation of pD1-PsbI precomplex (step 1A) and attachment of CP43 to RC47 (step 4) as indicated by encircled arrows. For simplicity, other small and extrinsic PSII subunits were omitted. pD1, Unprocessed forms of D1; iD1, partially processed forms of D1.
